An enzyme

[Reaction]
  6-phospho-D-gluconate + NAD+ = D-ribulose 5-phosphate + CO2 + NADH + H+

[Reactions in KEGG]
  6-Phospho-D-gluconate + NAD+ <=> D-Ribulose 5-phosphate + CO2 + NADH + H+ (R10221)

[Substrates]
  6-phospho-D-gluconate; NAD+

[Products]
  D-ribulose 5-phosphate; CO2; NADH; H+

[Pathways]
  Pentose phosphate pathway (map00030)
  Metabolic pathways (map01100)
  Biosynthesis of secondary metabolites (map01110)
  Microbial metabolism in diverse environments (map01120)

The enzyme described above: phosphogluconate dehydrogenase (NAD+-dependent, decarboxylating)
EC 1.1.1.343
Class: Oxidoreductases > Acting on the CH-OH group of donors > With NAD+ or NADP+ as acceptor
Systematic name: 6-phospho-D-gluconate:NAD+ 2-oxidoreductase (decarboxylating)
Also called: 6-PGDH (ambiguous); gntZ (gene name); GNDl

[Comment]
  Highly specific for NAD+. The enzyme catalyses both the oxidation and decarboxylation of 6-phospho-D-gluconate. In the bacterium Methylobacillus flagellatus the enzyme participates in a formaldehyde oxidation pathway [4]. cf. EC 1.1.1.44, phosphogluconate dehydrogenase (NADP+-dependent, decarboxylating).

[Orthologs]
  6-phosphogluconate dehydrogenase (PGD, gnd, K00033): human PGD; budding yeast GND2, GND1; Arabidopsis AT1G64190, AT3G02360, AT5G41670; E. coli gnd

[History]
  EC 1.1.1.343 created 2013

[References]
  Kiriuchin M Y et al. Properties of glucose 6-phosphate and 6-phosphogluconate dehydrogenases of the obligate methylotroph Methylobacillus flagellatum KT. FEMS Microbiol Lett 52:199-204 (1988)
  Ohara H et al. Purification and characterization of NAD-specific 6-phosphogluconate dehydrogenase from Leuconostoc lactis SHO-54. J Biosci Bioeng 98:126-8 (2004) PMID:16233677
  Zamboni N et al. The Bacillus subtilis yqjI gene encodes the NADP+-dependent 6-P-gluconate dehydrogenase in the pentose phosphate pathway. J Bacteriol 186:4528-34 (2004) PMID:15231785
  Chistoserdova L et al. Analysis of two formaldehyde oxidation pathways in Methylobacillus flagellatus KT, a ribulose monophosphate cycle methylotroph. Microbiology 146 ( Pt 1):233-8 (2000) PMID:10658669
